POLRMT:TFB2M complex (POLRMT:TFB2M complex [mitochondrial matrix])
Signalling relations curated in SPIKE. Organism: Homo sapiens.
Generated from Reactome POLRMT_TFB2M_complex__mitochondrial_matrix_1

Complex with members: TFB2M, POLRMT